Hnrnpab (MGI:MGI:1330294)
Organism: Mus musculus
Type: Gene Ontology causal activity model

Annotated activities:
- Hnrnpab has RNA binding; input http://www.ebi.ac.uk/cgi-bin/emblfetch?style=html&Submit=Go&id=JX682706; occurs in bone marrow macrophage [PMID 23907535]
- Hnrnpab acts causally upstream of or within negative regulation of transcription by RNA polymerase II (occurs in bone marrow macrophage) [PMID 23907535]